Organism: Clavibacter sepedonicus (Clavibacter michiganensis subsp. sepedonicus)

Sub-pathway: isopentenyl diphosphate from 1-deoxy-D-xylulose 5-phosphate
Step 3 of 6: 4-diphosphocytidyl-2-C-methyl-D-erythritol kinase, gene ispE (CMS2305), UniProt B0RGI6, EC 2.7.1.148
  4-CDP-2-C-methyl-D-erythritol + ATP = 4-CDP-2-C-methyl-D-erythritol 2-phosphate + ADP + H(+) [RHEA:18437]
  Evidence for the pathway: by sequence model
Step 5 of 6: 4-hydroxy-3-methylbut-2-en-1-yl diphosphate synthase (flavodoxin), gene ispG (CMS1849), UniProt B0RDZ5, EC 1.17.7.3
  (2E)-4-hydroxy-3-methylbut-2-enyl diphosphate + oxidized [flavodoxin] + H2O + 2 H(+) = 2-C-methyl-D-erythritol 2,4-cyclic diphosphate + reduced [flavodoxin] [RHEA:43604]
  Cofactors: [4Fe-4S] cluster
  Evidence for the pathway: by sequence model

Pathway: isopentenyl diphosphate biosynthesis via DXP pathway (isoprenoid biosynthesis) in Clavibacter sepedonicus (Clavibacter michiganensis subsp. sepedonicus).
